Isoprenoid biosynthetic pathway in higher plants redrawn from
The Strigolactone Germination Stimulants of the Plant-Parasitic Striga and Orobanche spp. Are Derived from the Carotenoid Pathway. Radoslava Matusova, et al. Plant Physiol. 2005 Oct;139(2):920-934. PMC1256006, F2

Isoprenoid biosynthetic pathway in higher plants redrawn from . GA-3P, d-glyceraldehyde-3-P; MEP, 2-C-methyl-d-erythritol 4-P; IPP, isopentenyl diphosphate; DMAPP, dimethylallyl diphosphate; GPP, geranyl diphosphate; FPP, farnesyl diphosphate; GGPP, geranylgeranyl diphosphate.
